# The 6-7 TMS TRAM-LAG (TRAM-LAG) Family (TC 9.B.311)

Transporter Classification Database family. Class 9: Incompletely Characterized Transport Systems; subclass 9.B: Putative transport proteins.

This family is a large diverse family of proteins most frequently with about 220 - 300 aas and usually 6 or 7 TMSs, but variants occur, particularly larger homologues. They are found in many eukaryotes including animals, plants and fungi as well as lower eukaryotes, but they do not appear to occur in prokaryotes. TRAMs are sphingolipid-binding proteins (Zimmerli et al. 2021). The family includes members of diverse function and has been given many different names including Calfacilitin ( a modulator of Ca2+ L-type CAV1.2 channel function), CLN8, Ceremide synthase, Sphingosine N-acyl transferase, TRAM/LAG1/CLN8-like, TLC-domain-containing protein, LAG1 longevity assurance protein, Fam57A, TMM57A, Fam56, 56B, 56C, 56X1, TMM56B, TMEM56C. TMEM56X1, TMM136 and DUF887. The name of the family used in TCDB refers to two domains in these proteins, the TRAM and the LAG domains.